MNXR132134: reaction in the MetaNetX namespace

Reaction: diphosphate (MNXM11) + 3-Oxo-2-(2'-pentenyl)-cyclopentane-1-octanoyl-CoA (MNXM166232) + AMP (MNXM728294) = 3-Oxo-2-(2'-pentenyl)-cyclopentane-1-octanoic acid (MNXM166231) + ATP (MNXM3) + CoA (MNXM727276)
Not balanced or not checked.
Compounds:
- diphosphate (MNXM11; chebi:33019), HO7P2, charge -3, SMILES [H]OP(=O)([O-])OP(=O)([O-])[O-]
- 3-Oxo-2-(2'-pentenyl)-cyclopentane-1-octanoyl-CoA (MNXM166232; sabiorkM:28976)
- AMP (MNXM728294; chebi:456215), C10H12N5O7P, charge -2, SMILES NC1=NC=NC2=C1N=CN2[C@@H]1O[C@H](COP(=O)([O-])[O-])[C@@H](O)[C@H]1O
- 3-Oxo-2-(2'-pentenyl)-cyclopentane-1-octanoic acid (MNXM166231; sabiorkM:28977)
- ATP (MNXM3; chebi:30616), C10H12N5O13P3, charge -4, SMILES NC1=NC=NC2=C1N=CN2[C@@H]1O[C@H](COP(=O)([O-])OP(=O)([O-])OP(=O)([O-])[O-])[C@@H](O)[C@H]1O
- CoA (MNXM727276; chebi:57287), C21H32N7O16P3S, charge -4, SMILES CC(C)(COP(=O)([O-])OP(=O)([O-])OC[C@H]1O[C@@H](N2C=NC3=C2N=CN=C3N)[C@H](O)[C@@H]1OP(=O)([O-])[O-])[C@@H](O)C(=O)NCCC(=O)NCCS
EC numbers: 6.2.1

The same reaction in each source database:
- SABIO-RK 13558: ATP + Coenzyme A + 3-Oxo-2-(2'-pentenyl)-cyclopentane-1-octanoic acid = Diphosphate + AMP + 3-Oxo-2-(2'-pentenyl)-cyclopentane-1-octanoyl-CoA
